D-ribose degradation in Lacticaseibacillus paracasei (strain ATCC 334 / BCRC 17002 / CCUG 31169 / CIP 107868 / KCTC 3260 / NRRL B-441) (Lactobacillus paracasei)

Class: Carbohydrate metabolism

Sub-pathway: D-ribose 5-phosphate from beta-D-ribopyranose
Step 1 of 2: D-ribose pyranase, gene rbsD (LSEI_0307), UniProt Q03CA5, EC 5.4.99.62
  beta-D-ribopyranose = beta-D-ribofuranose [RHEA:25432]
  Location: Cytoplasm
  Evidence for the pathway: by sequence model
